Actin and filaments

Organism: Plasmodium falciparum 3D7
Source: Malaria Parasite Metabolic Pathways (MPMP)

Roles in the map and the genes that fill them:
- Actin-depolymerizing factor (ADF) Cofilin: PF3D7_0503400 (actin-depolymerizing factor 1)
- Actin-depolymerizing factor (ADF) Cofilin: PF3D7_1361400 (actin-depolymerizing factor 2)
- ALP1: PF3D7_1110700 (actin-like protein, putative)
- ALP2a: PF3D7_1103600 (actin-like protein, putative)
- ALP2b: PF3D7_0505200 (actin-like protein, putative)
- ALP3: PF3D7_0728200 (actin-like protein, putative)
- ALP5a: PF3D7_0910700 (actin-like protein, putative)
- ALP5b: PF3D7_0409900 (actin-like protein, putative)
- ARC40: PF3D7_1118800 (actin-related protein 2/3 complex subunit 1, putative)
- Arp1: PF3D7_0103800 (actin-related protein arp1, putative)
- ARP4a: PF3D7_1422800 (actin-related protein ARP4)
- ARP6: PF3D7_0719300 (actin-related protein arp6)
- CAP-like: PF3D7_0105300 (cyclase-associated protein)
- Capping protein: PF3D7_0517600 (F-actin-capping protein subunit beta, putative)
- Capping protein: PF3D7_0528500 (F-actin-capping protein subunit alpha, putative)
- Chronophin: PF3D7_0309000 (dual specificity protein phosphatase)
- Chronophin: PF3D7_1455100 (protein tyrosine phosphatase, putative)
- Cophilin kinase: PF3D7_1246900 (RAC-beta serine/threonine protein kinase)
- Cophilin kinase: PF3D7_1337800 (calcium-dependent protein kinase 5, CDPK5)
- Coronin: PF3D7_1251200 (coronin)
- Coronin binding protein: PF3D7_0623100 (nuclear polyadenylated rna-binding protein nab2)
- Filamin: PF3D7_1114900 (filamin domain-containing protein, putative)
- Formin dimer: PF3D7_0530900 (formin 1)
- Formin dimer: PF3D7_1219000 (formin 2)
- Formin dimer: PF3D7_1403800 (nuclear formin-like protein misfit, putative)
- G-actin monomer: PF3D7_1110700 (actin-like protein, putative)
- G-actin monomer: PF3D7_1246200 (actin I)
- G-actin monomer: PF3D7_1412500 (actin II)
- Microfibril-associated Protein 1: PF3D7_1324200 (micro-fibrillar-associated protein, putative)
- Profilin: PF3D7_0932200 (profilin)
- rho GTPase-activating protein, putative: PF3D7_1007200

Category: Cell-Cell Interactions > Motility
